Drug group: Progesterone receptor antagonist
KEGG drug group DG01667

[Class]
  Hormonal agent

[Members]
  D00585  Mifepristone (JAN/USAN/INN)  <US>
  D07096  Aglepristone (INN)
  D09571  Onapristone (INN)
  D09972  Telapristone acetate (USAN)
  D10016  Lonaprisan (USAN/INN)
